Complex: Adra1d-Agtr1 complex
Organism: Rattus norvegicus
Source: CORUM 5.0

Subunits:
- Adra1d
- Agtr1